TACC3 (Homo sapiens): relations recorded in PhosphoSitePlus

TACC3 has its phosphorylation controlled by AURKA [PMID 15687499, 17060449, 17545617, 18032922, 18212344, 18669648 and 18 more]; PRKACA [PMID 17060449, 17545617, 18032922, 18212344, 18669648, 19764811 and 17 more].